# COIL-TIMM50a complex

Organism: Homo sapiens
Source: CORUM
Cell line: HeLa cells
Purification: two hybrid; fluorescence technology; pull down
Reference: PMID 16008839

There are two isoforms of TIM50: The nuclear isoform TIM50a participates in the release of snRNPs and SMN from the Cajal body (this complex). The mitochondrial isoform is an essential component of the TIM23 complex and regulates mitochondrial integrity and cell death. The splice variant/isoform TIM50a/TIMM50a is strictly nuclear and enriched in speckles with snRNPs.

Subunits (2):
- COIL (coilin): Coilin
- TIMM50 (translocase of inner mitochondrial membrane 50): Mitochondrial import inner membrane translocase subunit TIM50

Synonyms: CLN80-TIM50a complex
Functions: nucleus; Cajal body; phosphatase activity; small nuclear ribonucleoprotein complex; snRNA transport
